Network: ALG13 deficiency in N-glycan precursor biosynthesis
KEGG network element N00665, Homo sapiens
Type: Variant

[Definition]
P-Dol -- ALG7 >> ALG13*

[Steps]
1) P-Dol (Dolichyl phosphate) is processed by ALG7 (DPAGT1).
2) The mutant ALG13* fails to act on the product of ALG7.

[Variants]
  79868v1  ALG13 deficiency

[Metabolites]
  Dolichyl phosphate (C00110)

[Genes]
  ALG7; dolichyl-phosphate N-acetylglucosaminephosphotransferase 1 (GeneID 1798)
  ALG13; UDP-N-acetylglucosaminyltransferase subunit (GeneID 79868)

[Network maps]
  N-Glycan biosynthesis (nt06015)

[Pathways]
  N-Glycan biosynthesis (hsa00510)

[Diseases]
  Congenital disorders of glycosylation type I (H00118)

[References]
  Smith-Packard B et al. Girls with Seizures Due to the c.320A>G Variant in ALG13 Do Not Show Abnormal Glycosylation Pattern on Standard Testing. JIMD Rep 22:95-8 (2015) doi:10.1007/8904_2015_416
